sigX regulon
Bacillus subtilis 168, SubtiWiki

RNA polymerase ECF-type sigma factor SigX

Regulator gene: RNA polymerase ECF(extracytoplasmic function)-type sigma factor sigma(X)
Function: resistance to cationic antimcrobial peptides
Locus: BSU_23100

Activated targets (40):
Operon dltX-dltA-dltB-dltC-dltD-dltE
  - dltX (BSU_38499), membrane microprotein: sigma factor
  - dltA (BSU_38500), D-alanyl-D-alanine carrier protein ligase: sigma factor
  - dltB (BSU_38510), D-alanine transfer from DltC to undecaprenol-phosphate: sigma factor
  - dltC (BSU_38520), D-alanine carrier protein: sigma factor
  - dltD (BSU_38530), D-alanine transfer from undecaprenol-phosphate to the poly(glycerophosphate) chain: sigma factor
  - dltE (BSU_38540), D-alanine transfer from undecaprenol-phosphate to the poly(glycerophosphate) chain: sigma factor
Operon yabM-yabN-rqcP-yabP-shfA-divIC-yabR
  - yabM (BSU_00570), unknown: sigma factor
  - yabN (BSU_00580), unknown: sigma factor
  - rqcP (BSU_00590), ribosome-associated quality control factor, P-site tRNA stabilizing factor: sigma factor
  - yabP (BSU_00600), unknown: sigma factor
  - yabQ (BSU_00610), sporulation heterogeneity factor Antidote: sigma factor
  - divIC (BSU_00620), cell-division protein, member of the divisome: sigma factor
  - yabR (BSU_00630), unknown: sigma factor
- yrhH (BSU_27180), unknown: sigma factor
Operon fatR-yrhJ
  - fatR (BSU_27170), transcriptional repressor of the fatR-yrhJ operon (TetR family): sigma factor
  - yrhJ (BSU_27160), NADPH-cytochrome P450 reductase: sigma factor
- tagU (BSU_35650), phosphotransferase, responsible for attachment of anionic polymers to peptidoglycan: sigma factor
Operon ybfK-pssA-petA-psd
  - ybfK (BSU_02260), carboxylesterase NP: sigma factor
  - pssA (BSU_02270), phosphatidylserine synthase: sigma factor
  - petA (BSU_02280), phosphatidylethanolamine transporter: sigma factor
  - psd (BSU_02290), phosphatidylserine decarboxylase: sigma factor
- spx (BSU_11500), transcriptional regulator Spx: sigma factor
Operon yceC-yceD-yceE-meeF-yceG-yceH
  - yceC (BSU_02890), unknown: sigma factor
  - yceD (BSU_02900), unknown: sigma factor
  - yceE (BSU_02910), unknown: sigma factor
  - meeF (BSU_02920), manganese resistance protein: sigma factor
  - yceG (BSU_02930), unknown: sigma factor
  - yceH (BSU_02940), unknown: sigma factor
Operon csbB-yfhO
  - csbB (BSU_08600), lipoteichoic acid glycosyltransferase: sigma factor
  - yfhO (BSU_08610), glycosyltransferase: sigma factor
- rapD (BSU_36380), response regulator aspartate phosphatase: sigma factor
- ywnJ (BSU_36540), unknown: sigma factor
Operon efeB-ywbO
  - efeB (BSU_38260), heme peroxidase in elemental iron uptake: sigma factor
  - ywbO (BSU_38250), unknown: sigma factor
- pbpX (BSU_16950), penicillin-binding protein X: sigma factor
- abh (BSU_14480), transcriptional regulator: sigma factor
- bcrC (BSU_36530), undecaprenyl pyrophosphate phosphatase: sigma factor
Operon sigX-rsiX
  - sigX (BSU_23100), RNA polymerase ECF-type sigma factor SigX: sigma factor
  - rsiX (BSU_23090), anti-SigX: sigma factor
Operon yjbC-spx
  - yjbC (BSU_11490), unknown: sigma factor

Targets with no stated sign (1):
- ugtP (BSU_21920), UDP-glucose diacylglycerol glucosyltransferase: Description
